lasiodiplodin biosynthetic gene cluster (FunBGCs FBGC00087)

Organism: Lasiodiplodia theobromae NBRC 31059
Core enzymes: NR-PKS, HR-PKS

Genes, in cluster order
- lasG (AHV78243.1): glutathione S-transferase LasG
- lasS1 (AHV78245.1): polyketide synthase LasS1
- lasM (AHV78244.1): methyltransferase LasM
- lasR (AHV78246.1): transcription factor LasR
- lasS2 (AHV78247.1): polyketide synthase LasS2

References: PMID 24597618, doi:10.1021/cb500043g